Relations of Homo sapiens STRC in Comparative Toxicogenomics Database, through Pathway Commons
Pathway Commons computed the links between genes from records about chemicals. Many just mean that two genes share a chemical or a treatment in the cited papers.

STRC is affected by CGP 52608 [PMID 28238834]; ethylparaben [PMID 37690743]; nickel atom [PMID 24768652, 25583101]; niclosamide [PMID 36318118].
STRC is in a complex with RORA.